MNXR96400: Carnitine C20:4 transferase

Reaction: (5Z,8Z,11Z,14Z)-eicosatetraenoyl-CoA (MNXM1104493) + (R)-carnitine (MNXM1105737) = arachidonoyl-L-carnitine (MNXM42492) + CoA (MNXM727276)
Mass and charge balanced.
Compounds:
- (5Z,8Z,11Z,14Z)-eicosatetraenoyl-CoA (MNXM1104493; chebi:57368), C41H62N7O17P3S, charge -4, SMILES CCCCC/C=C\C/C=C\C/C=C\C/C=C\CCCC(=O)SCCNC(=O)CCNC(=O)[C@H](O)C(C)(C)COP(=O)([O-])OP(=O)([O-])OC[C@H]1O[C@@H](N2C=NC3=C2N=CN=C3N)[C@H](O)[C@@H]1OP(=O)([O-])[O-]
- (R)-carnitine (MNXM1105737; chebi:16347), C7H15NO3, charge 0, SMILES C[N+](C)(C)C[C@H](O)CC(=O)[O-]
- arachidonoyl-L-carnitine (MNXM42492; chebi:189711), C27H45NO4, charge 0, SMILES CCCCC/C=C\C/C=C\C/C=C\C/C=C\CCCC(=O)O[C@H](CC(=O)[O-])C[N+](C)(C)C
- CoA (MNXM727276; chebi:57287), C21H32N7O16P3S, charge -4, SMILES CC(C)(COP(=O)([O-])OP(=O)([O-])OC[C@H]1O[C@@H](N2C=NC3=C2N=CN=C3N)[C@H](O)[C@@H]1OP(=O)([O-])[O-])[C@@H](O)C(=O)NCCC(=O)NCCS
EC numbers: 2.3.1.21 (carnitine O-palmitoyltransferase)

The same reaction in each source database:
- BiGG C204CPT1 (Carnitine C20:4 transferase): Coenzyme A + C20:4 carnitine = L-Carnitine + C20:4-CoA
- BiGG C204CPT2 (Arachidonic acid transport into the mitochondria): L-Carnitine + C20:4-CoA = Coenzyme A + C20:4 carnitine
- BiGG r0441 (Palmitoyl-CoA:L-carnitine O-palmitoyltransferase Fatty acid metabolism): Coenzyme A + C20:4 carnitine = L-Carnitine + C20:4-CoA
- BiGG r0443 (Palmitoyl-CoA:L-carnitine O-palmitoyltransferase Fatty acid metabolism): Coenzyme A + C20:4 carnitine = L-Carnitine + C20:4-CoA
- MetaCyc RXN-22185: arachidonoyl-CoA + L-carnitine => O-arachidonyl-L-carnitine + coenzyme A
